Ang/Tie pathway regulation of vascular stability
Endothelial Activation: The Ang/Tie Axis in Sepsis. Aleksandra Leligdowicz, et al. Front Immunol. 2018;9:838. PMC5928262, F1

Ang/Tie pathway regulation of vascular stability. In the absence of inflammation or infection (stable vasculature), Ang1 is secreted by mesenchymal cells (, ) and low levels of autocrine Ang2 are constitutively secreted (). Binding of Angs to Tie2 promotes the interaction of Tie1 and Tie2 in a β1 integrin-dependent manner and regulates Ang-induced Tie2 trafficking to cell–cell junctions (, ). Under these conditions, endothelial Tie1 enhances the activity of Ang1 and is essential for Ang2 agonistic activity (, ). Oligomerized Ang1 also induces the translocation of Tie2 to cell–cell contacts and induces an Ang1-bridged Tie2 trans-association (). The resulting phosphorylation of Tie2 leads to the activation a number of downstream signaling pathways that are involved in vessel stability and endothelial barrier function. Activation of the downstream serine kinase, AKT, leads to the phosphorylation and nuclear exclusion of FOXO1, and repression of its target genes which include Ang2 (–). Ang1 inhibition of NF-κB reporter gene activity via activation of ABIN2 dampens the expression of adhesion molecules and pro-inflammatory cytokines (, ), preventing further activation of the endothelium through localized inflammatory mediators. In parallel, Ang/Tie2 signaling stimulates the transcriptional activity of MEF2 through the PI3K/AKT pathway to induce the expression of a second transcription factor KFL2 to ultimately counteract VEGF-mediated vascular permeability (↑eNOS expression; ↓VEGFR2 and ET-1 expression) (). The increase in NO generated by eNOS combined with the negative regulation of Ang2 expression during quiescence significantly reduces luminal concentrations of Ang2 (). In addition, KFL2 induces miR-30 expression, further blocking the transcription of Ang2 (). The phosphorylation of Src, which generally culminates in the phosphodependent internalization of VE-cadherin, is also inhibited by Ang1/Tie2. Signaling through Ang1 leads to the activation of mDia, resulting in the sequestration of Src, and prevention of subsequent phosphorylation by VEGFR2 (). At cell–cell junctions, Ang1/Tie2 also blocks VEGF signaling by promoting the interaction of VEGFR2 with VE-PTP (). Lastly, activation of Tie2 can lead to the activation of the GTPase, Rac1, via IQGAP (), Rap1 (), or PI3K/Akt ()-dependent pathways to stabilize the cortical actin cytoskeleton and maintain adherens and tight junctions between cells (). In the presence of LPS, activation of the RhoA-specific GTPase activating protein, p190RhoGAP, by Rac1, is essential for shifting the balance away from RhoA rearrangement of the actin cytoskeleton and preventing vascular permeability (, ). Abbreviations: ABIN2, A20-binding inhibitor of nuclear factor-κB-2; Ang1, angiopoietin-1; Ang2, angiopoietin-2; EC, endothelial cell; eNOS, endothelial nitric oxide synthase; ER, endoplasmic reticulum; ET-1, endothelin-1; FOXO1, forkhead box protein O1; GPCR, G-protein-coupled receptor; IP3R, inositol triphosphate receptor; IQGAP, IQ motif containing GTPase activating protein; KLF2, Krüppel-like factor-2; LPS, lipopolysaccharide; mDia, mammalian diaphanous; MEF2, myocyte enhancer factor-2; miR-30, microRNA-30-5p; NF-κB, nuclear factor-κB; NO, nitric oxide; PI3K, phosphoinositide triphosphate kinase; Rac1, RAS-related C3 botulinum toxin substrate 1; Rap1, Ras-related protein 1; RBC, red blood cell; RhoA, Ras homolog gene family, member A; Src, proto-oncogene tyrosine-protein kinase; TRPC1, transient receptor potential channel-1; VE-cadherin, vascular endothelial-cadherin; VEGF, vascular endothelial growth factor; VEGFR2, vascular endothelial growth factor receptor 2; VE-PTP, vascular endothelial protein tyrosine phosphatase; WPB, Weibel-Palade Body; P, phosphorylation.

Possible Homo sapiens genes, matched automatically to the figure's text: CDH5, SRC, TIE1, RAC1, RHOA, FOXO1, ASB1, TRPC1, RHO
Possible Mus musculus genes, matched automatically to the figure's text: Cdh5, Src, Tie1, Rac1, Rhoa, Foxo1, Asb1, Ang2, Trpc1, Rho, ap
